Organism: Homo sapiens
Location: Membrane; Multi-pass membrane protein
General function: Involved in calcium channel activity
Specific function: Putative receptor-activated non-selective calcium permeant cation channel. It is activated by innocuous (warm) temperatures and shows an increased response at noxious temperatures greater than 39 degrees Celsius. Activation exhibits an outward rectification. May associate with TRPV1 and may modulate its activity
Domains: Ank (PF00023)

## Associated metabolites
Calcium; Menthol (PMID 16829128)

## References
PMID 18187866, PMID 12077606, PMID 12077604

Protein: Transient receptor potential cation channel subfamily V member 3 (gene TRPV3, UniProt Q8NET8, HMDBP08084, locus 17p13.2); also called TrpV3, VRL-3, Vanilloid receptor-like 3